Bestrophin-2 (gene BEST2, UniProt Q8NFU1, HMDBP07425, locus 19p13.2); also called Vitelliform macular dystrophy 2-like protein 1

Organism: Homo sapiens
Location: Cell membrane; Multi-pass membrane protein
General function: Posttranslational modification, protein turnover, chaperones
Specific function: Forms calcium-sensitive chloride channels. Permeable to bicarbonate
Domains: Bestrophin (PF01062)

Associated metabolites
Hydrogen carbonate; Calcium; Chloride ion

References
PMID 14702039, PMID 12907679, PMID 11904445, PMID 18400985, PMID 12032738